MNXR132453: reaction in the MetaNetX namespace

Reaction: Actin + Caldesmon = Actin-caldesmon complex
Not balanced or not checked.
Compounds:
- Actin (MNXM164500; sabiorkM:20809)
- Caldesmon (MNXM16501; keggC:C00759)
- Actin-caldesmon complex (MNXM166876; sabiorkM:29613)

The same reaction in each source database:
- SABIO-RK 13909: Caldesmon + Actin = Actin-caldesmon complex
